Untangling the Role of TREM2 in Conjugation with Microglia in Neuronal Dysfunction: A Hypothesis on a Novel Pathway in the Pathophysiology of Alzheimer’s Disease
Untangling the Role of TREM2 in Conjugation with Microglia in Neuronal Dysfunction: A Hypothesis on a Novel Pathway in the Pathophysiology of Alzheimer’s Disease. SK Chand Basha, et al. J Alzheimers Dis. 2023;94(Suppl 1):S319-S333. PMC10473115, F3

Pathological implications in cross talk between TREM2 and other AD domains. a) Cross talk between TREM2 and Aβ. b) Cross talk between TREM2 and tau. c) Cross talk between TREM2 and APOE. d) Cross talk between TREM2 and PLCγ2. All these cross talk features play a crucial role in novel pathophysiology leading to neuronal cell dysfunction.

Possible Homo sapiens genes, matched automatically to the figure's text: TREM2, APOE, PLCG2
